Feedback control systems in the actin cytoskeleton
The Actin Cytoskeleton as an Active Adaptive Material. Shiladitya Banerjee, et al. Annu Rev Condens Matter Phys. ;11(1):421-439. PMC7748259, F5

Feedback control systems in the actin cytoskeleton. (a) Rho-GTPases are localized to the cell membrane and cycle between an active GTP-bound state and an inactive GDP-bound state. The switching rates are determined by a large range of regulators (GEFs for activation and GAPs for inactivation). (b) A simplified diagram of the cross talks and feedback loops in the actin cytoskeleton controlled by the small GTPases of the Rho family. (c) Negative feedback control of protrusive activity in the lamellipodium controlled by the Rac pathway. (d) Positive feedback control of stress fiber assembly and contraction, downstream of the Rho pathway. (e) The actin cortex exhibits a mixture of contractile and protrusive activities downstream of the Rho and Rac pathways. Abbreviations: GAP, GTPase-activating protein; GDP, guanosine diphosphate; GEF, guanine nucleotide exchange factor; GTP, guanosine triphosphate.
